GMP biosynthesis in Halorubrum lacusprofundi (strain ATCC 49239 / DSM 5036 / JCM 8891 / ACAM 34)

Class: Purine metabolism

Sub-pathway: GMP from XMP (L-Gln route)
Step 1 of 1: GMP synthase [glutamine-hydrolyzing] subunit B, gene guaAB (Hlac_2593), UniProt B9LTX1, EC 6.3.5.2
  XMP + L-glutamine + ATP + H2O = GMP + L-glutamate + AMP + diphosphate + 2 H(+) [RHEA:11680]
  Evidence for the pathway: by sequence model
